iLB1027_lipid: Transport, thylakoid
Organism: Phaeodactylum tricornutum CCAP 1055/1
2 reactions.

- O2 [chloroplast] <-> O2 [thylakoid]. O2 transport (diffusion), Thylakoid Lumen, no gene assigned.
- H2O [thylakoid] <-> H2O [chloroplast]. H2O transport by passive diffusion, Thylakoid Lumen, no gene assigned.